Curated chemical-gene interactions, Comparative Toxicogenomics Database
Organism: Homo sapiens

Effects on cell and tissue processes:
- the compound results in increased membrane lipid catabolic process, in Kidney Tubules, Proximal, Cells, Cultured (PMID 12087566)
- the compound results in increased response to oxidative stress, in Blood (PMID 11273875)
- Melatonin inhibits the reaction [the compound results in increased response to oxidative stress], in Blood (PMID 11273875)

Compound: Ferric Oxide, Saccharated (MeSH D000077605)
